Candidate Homo sapiens genes, from OCR of the figure and alias matching: TF, TFPI, FL1, F11, PC, APC, F2

Caption: Schematic of the extrinsic and intrinsic coagulation cascade. Inactive zymogens upstream (grey) are activated by exposure to tissue factor (TF) following vessel injury. Tissue factor and activated factor VIIa (FVIIa) form a complex that activates factor X (fX) and IX (fIX). FXa activates downstream factors including factor VIII (fVIII) and fIX. Factor V (fV) is primarily activated by thrombin (FIIa). In addition, we included a secondary fV activation route involving FXa. FXa and FVa form a complex (prothrombinase) on activated platelets that converts prothrombin (fII) to FIIa. FIXa and FVIIIa can also form a complex (tenase) on activated platelets which catalyzes FXa formation. Thrombin also activates upstream coagulation factors, forming a strong positive feedback ensuring rapid activation. Tissue factor pathway inhibitor (TFPI) downregulates FXa formation and activity by sequestering free FXa and TF-FVIIa in a FXa-dependent manner. Antithrombin III (ATIII) inhibits all proteases. Thrombin inhibits itself binding the surface protein thrombomodulin (TM). The IIa-TM complex catalyzes the conversion of protein C (PC) to activated protein C (APC), which attenuates the coagulation response by the proteolytic cleavage of fV/FVa and fVIII/FVIIIa
Paper: Dynamic Optimization with Particle Swarms (DOPS): a meta-heuristic for parameter estimation in biochemical models. Adithya Sagar, et al. BMC Syst Biol. 2018;12:87. PMC6186122, F3
Pathway figure: Schematic of the extrinsic and intrinsic coagulation cascade
